pi4kb (ZFIN:ZDB-GENE-061013-96)
GO-CAM causal activity model. Organism: Danio rerio.

Annotated activities:
- pi4kb acts causally upstream of or within semicircular canal development [PMID 19320994]